Targets of LEU3
Saccharomyces cerevisiae S288C, Saccharomyces Genome Database

Regulator gene: YLR451W, leucine-responsive transcriptional regulator LEU3

Activated targets (5):
- LEU2 (YCL018W), 3-isopropylmalate dehydrogenase
- LEU1 (YGL009C), 3-isopropylmalate dehydratase LEU1
- BAT1 (YHR208W), branched-chain-amino-acid transaminase BAT1: Northern assay, branched-chain amino acid biosynthetic process; chromatin immunoprecipitation-qPCR, branched-chain amino acid biosynthetic process; Northern assay, branched-chain amino acid catabolic process
- ILV2 (YMR108W), acetolactate synthase catalytic subunit
- LEU4 (YNL104C), 2-isopropylmalate synthase LEU4

Repressed targets (3):
- HIS4 (YCL030C), trifunctional histidinol dehydrogenase/phosphoribosyl-AMP cyclohydrolase/phosphoribosyl-ATP diphosphatase: Northern assay, branched-chain amino acid biosynthetic process
- UGA4 (YDL210W), Uga4p: cellular response to proline; gamma-aminobutyric acid import; LacZ transcript localization
- BAT2 (YJR148W), branched-chain-amino-acid transaminase BAT2: Northern assay, branched-chain amino acid biosynthetic process; chromatin immunoprecipitation-qPCR, branched-chain amino acid catabolic process
